apo-[alkylcobalamin reductase] (cpd42756) in ModelSEED biochemistry

Consumed in:
- GSH + CPD-20938 + apo-[alkylcobalamin reductase] <=> H+ + R-S-Glutathione + cob(I)alamin-[alkylcobalamin reductase] (rxn51235)
- GSH + Methylcobalamin + apo-[alkylcobalamin reductase] <=> H+ + S-Methyl GSH + cob(I)alamin-[alkylcobalamin reductase] (rxn55404)
- GSH + adenosylcob(III)alamin + apo-[alkylcobalamin reductase] <=> H+ + S-adenosylglutathione + cob(I)alamin-[alkylcobalamin reductase] (rxn55405)